Lipid-linked oligosaccharide biosynthesis in Saccharomyces cerevisiae S288C
Subsystem of OptFlux repository model iTO977, a genome-scale metabolic model of Saccharomyces cerevisiae S288C. It holds 14 reactions and 12 genes.

- Glucose(2)Mannose(9)GlucoseNAc(2)-PP-dolichol + dolichyl beta-D-glucosyl phosphate → Glucose(3)Mannose(9)GlucoseNAc(2)-PP-dolichol + dolichyl phosphate in the cytoplasm. alpha-1,2-glucosyltransferase, encoded by DIE2 [YGR227W].
- UDP-N-acetyl-D-glucosamine + dolichyl phosphate → UMP_C9H13N2O9P + N-acetyl-D-diglucosaminyldiphosphodolichol in the cytoplasm. UDP-N-acetyl-glucosamine-1-P transferase, encoded by ALG7 [YBR243C].
- N-acetyl-D-diglucosaminyldiphosphodolichol + UDP-N-acetyl-D-glucosamine → N,N'-diacetylchitobiosyldiphosphodolichol + UDP_C9H14N2O12P2 in the cytoplasm. UDP-GlcNAc transferase, encoded by ALG14 [YBR070C] and ALG13 [YGL047W].
- N,N'-diacetylchitobiosyldiphosphodolichol + GDP-mannose_C16H25N5O16P2 → GDP_C10H15N5O11P2 + alpha-D-mannosylchitobiosyldiphosphodolichol in the cytoplasm. Mannosyltransferase, encoded by ALG1 [YBR110W].
- alpha-D-mannosylchitobiosyldiphosphodolichol + GDP-mannose_C16H25N5O16P2 → GDP_C10H15N5O11P2 + Mannose(2)GlucoseNAc(2)-PP-dolichol in the cytoplasm. alpha-1,3-mannosyltransferase, encoded by ALG2 [YGL065C].
- Mannose(2)GlucoseNAc(2)-PP-dolichol + GDP-mannose_C16H25N5O16P2 → GDP_C10H15N5O11P2 + Mannose(3)GlucoseNAc(2)-PP-dolichol in the cytoplasm. alpha-1,6-mannosyltransferase, encoded by ALG2 [YGL065C].
- Mannose(3)GlucoseNAc(2)-PP-dolichol + GDP-mannose_C16H25N5O16P2 → GDP_C10H15N5O11P2 + Mannose(4)GlucoseNAc(2)-PP-dolichol in the cytoplasm. alpha-1,2-mannosyltransferase, encoded by ALG11 [YNL048W].
- Mannose(4)GlucoseNAc(2)-PP-dolichol + GDP-mannose_C16H25N5O16P2 → Mannose(5)GlucoseNAc(2)-PP-dolichol + GDP_C10H15N5O11P2 in the cytoplasm. alpha-1,2-mannosyltransferase, encoded by ALG11 [YNL048W].
- Mannose(5)GlucoseNAc(2)-PP-dolichol + dolichyl phosphate D-mannose_C31H55O9P → Mannose(6)GlucoseNAc(2)-PP-dolichol + dolichyl phosphate in the cytoplasm. Dolichol-P-Man dependent alpha(1-3) mannosyltransferase, encoded by ALG3 [YBL082C].
- Mannose(6)GlucoseNAc(2)-PP-dolichol + dolichyl phosphate D-mannose_C31H55O9P → Mannose(7)GlucoseNAc(2)-PP-dolichol + dolichyl phosphate in the cytoplasm. alpha-1,2-mannosyltransferase, encoded by ALG9 [YNL219C].
- Mannose(7)GlucoseNAc(2)-PP-dolichol + dolichyl phosphate D-mannose_C31H55O9P → Mannose(8)GlucoseNAc(2)-PP-dolichol + dolichyl phosphate in the cytoplasm. alpha-1,6-mannosyltransferase, encoded by ALG12 [YNR030W].
- Mannose(8)GlucoseNAc(2)-PP-dolichol + dolichyl beta-D-glucosyl phosphate → GlucoseMannose(9)GlucoseNAc(2)-PP-dolichol + dolichyl phosphate in the cytoplasm. glucosyltransferase, encoded by ALG6 [YOR002W].
- GlucoseMannose(9)GlucoseNAc(2)-PP-dolichol + dolichyl beta-D-glucosyl phosphate → Glucose(2)Mannose(9)GlucoseNAc(2)-PP-dolichol + dolichyl phosphate in the cytoplasm. alpha-1,3-glucosyltransferase, encoded by ALG8 [YOR067C].
- Mannose(8)GlucoseNAc(2)-PP-dolichol + dolichyl phosphate D-mannose_C31H55O9P → Mannose(9)GlucoseNAc(2)-PP-dolichol + dolichyl phosphate in the cytoplasm. alpha-1,2-mannosyltransferase, encoded by ALG9 [YNL219C].